hsa-miR-3678-3p
Homo sapiens, miRTarBase

Content: experimentally tested microRNA to target interactions; genes are those of the organism named

Weak evidence from HITS-CLIP, PMID 19536157 (2):
- DCC (DCC netrin 1 receptor)
- FBXL20 (F-box and leucine rich repeat protein 20)

Weak evidence from HITS-CLIP, PMID 23313552 (8):
FKBP15, GSTCD, EIF2S3, BTG1, PRKAA2, C5orf15, CPS1, NSA2

Weak evidence from HITS-CLIP, PMID 23824327 (9):
ATP6V0A2, GAN, IQCE, KCNJ6, REL, SLC43A2, SLC6A4, UNC119B, VWA1

Weak evidence from HITS-CLIP, PMID 27418678 (1):
- FOXP2 (forkhead box P2)

Weak evidence from PAR-CLIP, PMID 20371350 (6):
- CDV3 (CDV3 homolog)
- SLC38A12 (solute carrier family 38 member 12)
- ZNF714 (zinc finger protein 714)
- CHMP4B (charged multivesicular body protein 4B)
- ZNF786 (zinc finger protein 786)
- ZNF678 (zinc finger protein 678)

Weak evidence from PAR-CLIP, PMID 21572407 (8):
- CLTA (clathrin light chain A)
- CRK (CRK proto-oncogene, adaptor protein)
- FAM222B (family with sequence similarity 222 member B)
- IFNAR2 (interferon alpha and beta receptor subunit 2)
- JARID2 (jumonji and AT-rich interaction domain containing 2)
- NFYB (nuclear transcription factor Y subunit beta)
- PMEPA1 (prostate transmembrane protein, androgen induced 1)
- SYNM (synemin)

Weak evidence from PAR-CLIP, PMID 22012620 (10):
- DSTYK (dual serine/threonine and tyrosine protein kinase)
- FSIP2 (fibrous sheath interacting protein 2)
- GABRB3 (gamma-aminobutyric acid type A receptor subunit beta3)
- PHOX2A (paired like homeobox 2A)
- PLEKHA8 (pleckstrin homology domain containing A8)
- RAB8B (RAB8B, member RAS oncogene family)
- SH3TC2 (SH3 domain and tetratricopeptide repeats 2)
- VCAM1 (vascular cell adhesion molecule 1)
- YOD1 (YOD1 deubiquitinase)
- ZNF71 (zinc finger protein 71)

Weak evidence from PAR-CLIP, PMID 22100165 (2):
ARK2C, UQCRB

Weak evidence from PAR-CLIP, PMID 22291592 (2):
AGO1, PADI2

Weak evidence from PAR-CLIP, PMID 23446348 (17):
ARPP19, BUB1, CAPRIN1, COPS8, DYNLL2, E2F1, EPS15L1, GAS1, HNRNPU, IGDCC4, IPO5, NIBAN1, PPP6R3, RAB1A, SLC25A36, UBBP4, YES1

Weak evidence from PAR-CLIP, PMID 23592263 (21):
- APH1A (aph-1A gamma-secretase subunit)
- BICDL1 (BICD family like cargo adaptor 1)
- CCNF (cyclin F)
- CEP20 (centrosomal protein 20)
- EFHD2 (EF-hand domain family member D2)
- FABP3 (fatty acid binding protein 3)
- GNL1 (G protein nucleolar 1)
- LGALS3BP (galectin 3 binding protein)
- MPDU1 (mannose-P-dolichol utilization defect 1)
- MRPS21 (mitochondrial ribosomal protein S21)
- NRBP1 (nuclear receptor binding protein 1)
- PLP2 (proteolipid protein 2)
- POM121C (POM121 transmembrane nucleoporin C)
- PPTC7 (protein phosphatase targeting COQ7)
- RHOA (ras homolog family member A)
- SON (SON DNA and RNA binding protein)
- TNRC6A (trinucleotide repeat containing adaptor 6A)
- TWIST1 (twist family bHLH transcription factor 1)
- UBB (ubiquitin B)
- ZFX (zinc finger protein X-linked)
- ZNF264 (zinc finger protein 264)

Weak evidence from PAR-CLIP, PMID 24398324 (1):
GPX8

Weak evidence from PAR-CLIP, PMID 26701625 (17):
- CLU (clusterin)
- PKMYT1 (protein kinase, membrane associated tyrosine/threonine 1)
- BRWD1 (bromodomain and WD repeat domain containing 1)
- FOXP4 (forkhead box P4)
- TMEM127 (transmembrane protein 127)
- SLC7A1 (solute carrier family 7 member 1)
- LARP1 (La ribonucleoprotein 1, translational regulator)
- ARGLU1 (arginine and glutamate rich 1)
- SEC14L4 (SEC14 like lipid binding 4)
- SKI (SKI proto-oncogene)
- FKBP8 (FKBP prolyl isomerase 8)
- UGCG (UDP-glucose ceramide glucosyltransferase)
- G6PD (glucose-6-phosphate dehydrogenase)
- SOCS7 (suppressor of cytokine signaling 7)
- SPSB1 (splA/ryanodine receptor domain and SOCS box containing 1)
- HDAC5 (histone deacetylase 5)
- NR6A1 (nuclear receptor subfamily 6 group A member 1)

Weak evidence from PAR-CLIP, PMID 27292025 (6):
- ATOH8 (atonal bHLH transcription factor 8)
- COX8A (cytochrome c oxidase subunit 8A)
- MLF2 (myeloid leukemia factor 2)
- MORF4L2 (mortality factor 4 like 2)
- MSC (musculin)
- POLR1A (RNA polymerase I subunit A)
